Organism: Homo sapiens
Source: UniProt keyword, keyword

Members (4047):
1. 113, AAK1, AAMP, ABCA1, ABCA5, ABCA7, ABCA8, ABCB1, ABCB11, ABCB4, ABCB5, ABCB6, ABCC1, ABCC10, ABCC11, ABCC2, ABCC3, ABCC4, ABCC5, ABCC6, ABCC8, ABCG1, ABCG2, ABCG4, ABCG5, ABCG8, ABHD17A, ABHD17B, ABHD17C, ABHD2, ACAP2, ACE, ACE2, ACHE, ACKR2, ACKR3, ACKR4, ACP3, ACSBG1, ACSL4, ACSL5, ACTN1, ACVR1B, ACVR2A, ACVR2B, ACVRL1, ACY3, ADA, ADAM10, ADAM11
2. ADAM12, ADAM17, ADAM22, ADAM23, ADAM28, ADAM9, ADAP2, ADCY1, ADCY10, ADCY2, ADCY3, ADCY4, ADCY5, ADCY6, ADCY8, ADCY9, ADCYAP1R1, ADD1, ADD2, ADD3, ADGRA2, ADGRB1, ADGRB2, ADGRB3, ADGRD1, ADGRE1, ADGRE2, ADGRE3, ADGRE4P, ADGRE5, ADGRF1, ADGRF5, ADGRG1, ADGRG2, ADGRG3, ADGRG5, ADGRG6, ADGRL1, ADGRL2, ADGRL3, ADGRL4, ADGRV1, ADI1, ADIPOR1, ADIPOR2, ADORA1, ADORA2A, ADORA2B, ADORA3, ADRA1A
3. ADRA1B, ADRA1D, ADRA2A, ADRA2B, ADRA2C, ADRB1, ADRB2, ADRB3, ADTRP, AGER, AGRN, AGTR1, AGTR2, AHCYL1, AIF1, AIF1L, AIFM2, AIG1, AJAP1, AJM1, AJUBA, AKAP5, AKAP7, AKR1A1, AKT1, AKT2, AKTIP, ALCAM, ALDH3B1, ALK, ALKAL1, ALKAL2, ALOX15, ALOX15B, ALPG, ALPI, ALPK2, ALPL, ALPP, AMBP, AMER1, AMER2, AMER3, AMIGO1, AMIGO2, AMN, ANK2, ANK3, ANKH, ANKRD13A
4. ANKRD13B, ANKRD13D, ANKRD24, ANKRD27, ANO1, ANO10, ANO2, ANO3, ANO4, ANO5, ANO6, ANO7, ANO8, ANO9, ANOS1, ANPEP, ANTXR1, ANTXR2, ANXA1, ANXA13, AOC1, AOC2, AOC3, AP2A1, AP2A2, AP2B1, AP2M1, AP2S1, APBB1, APBB1IP, APC, APCDD1, APLNR, APLP1, APLP2, APOBR, APOLD1, APP, APPL2, AQP1, AQP10, AQP11, AQP2, AQP3, AQP4, AQP5, AQP7, AQP8, AQP9, ARAP1
5. ARAP3, ARC, ARF6, ARHGAP10, ARHGAP35, ARHGAP45, ARHGAP5, ARHGEF18, ARHGEF2, ARHGEF25, ARHGEF28, ARHGEF39, ARHGEF4, ARL13B, ARL4A, ARL4C, ARL4D, ARL6, ARL6IP5, ARRB1, ARRB2, ARRDC1, ARRDC3, ARRDC4, ART3, ART4, ASAH2, ASAP2, ASIC1, ASIC2, ASIC3, ASIC4, ASIC5, ASTL, ASTN1, ATAD1, ATF4, ATP10A, ATP10D, ATP11A, ATP11C, ATP12A, ATP1A1, ATP1A2, ATP1A3, ATP1A4, ATP1B1, ATP1B2, ATP1B3, ATP2B1
6. ATP2B2, ATP2B3, ATP2B4, ATP2C2, ATP4A, ATP4B, ATP5F1A, ATP6AP2, ATP6V0A2, ATP6V0A4, ATP6V1B1, ATP6V1B2, ATP6V1E1, ATP6V1G1, ATP7A, ATP8A1, ATP8A2, ATP8B1, ATP8B2, ATP8B4, ATP9A, ATRAID, ATRN, AURKA, AVPR1A, AVPR1B, AVPR2, AXIN1, AXL, B4GALT1, BACE1, BACE2, BAIAP2L2, BAIAP3, BARGIN, BASP1, BBS1, BBS2, BBS4, BBS5, BBS7, BBS9, BCAM, BDKRB1, BDKRB2, BEST1, BEST2, BEST3, BEST4, BFSP1
7. BFSP2, BIN1, BIN2, BLK, BLNK, BLTP1, BLTP2, BMPR1A, BMPR1B, BMPR2, BOC, BRAF, BRS3, BRWD1, BSG, BSND, BST1, BST2, BTC, BTK, BTLA, BTN3A1, BTN3A2, BTN3A3, C11orf24, C1QBP, C1orf210, C2CD2L, C2CD5, C2CD6, C2orf88, C3AR1, C5AR1, C5AR2, CA12, CA2, CA4, CA9, CABP1, CABP2, CABP7, CACFD1, CACNA1A, CACNA1C, CACNA1G, CACNA1H, CACNA1S, CACNA2D1, CACNB1, CACNB2
8. CACNG1, CACNG4, CACNG5, CACNG6, CACNG7, CACNG8, CADM1, CADM2, CADM3, CALCR, CALCRL, CALHM1, CALHM2, CALHM3, CALHM4, CALHM6, CALN1, CALY, CAMK1G, CAMK2D, CAMKV, CANT1, CAP1, CAP2, CAPN1, CAPN2, CAPNS1, CAPNS2, CAPRIN2, CARMIL1, CARMIL2, CARMIL3, CASK, CASP1, CASR, CATIP, CATSPER1, CATSPER2, CATSPER3, CATSPER4, CATSPERB, CATSPERD, CATSPERE, CATSPERG, CATSPERZ, CAV1, CAV2, CAV3, CAVIN1, CAVIN4
9. CBARP, CBL, CBLN1, CCDC198, CCDC25, CCDC78, CCDC88A, CCKAR, CCKBR, CCNY, CCNYL1, CCR1, CCR10, CCR2, CCR3, CCR4, CCR5, CCR6, CCR7, CCR8, CCR9, CCRL2, CD109, CD14, CD151, CD160, CD163, CD163L1, CD164, CD177, CD180, CD19, CD1A, CD1B, CD1C, CD1D, CD2, CD200, CD200R1, CD209, CD22, CD226, CD24, CD244, CD247, CD27, CD274, CD28, CD300A, CD300C
10. CD300E, CD300LB, CD300LD, CD300LF, CD300LG, CD320, CD33, CD36, CD37, CD3D, CD3E, CD3G, CD4, CD40, CD40LG, CD44, CD47, CD48, CD5, CD52, CD53, CD55, CD58, CD59, CD6, CD63, CD68, CD69, CD70, CD74, CD79A, CD79B, CD80, CD81, CD82, CD84, CD86, CD8A, CD8B, CD8B2, CD9, CD93, CD99L2, CDC42, CDC42BPB, CDC42SE1, CDC42SE2, CDCP1, CDH1, CDH10
11. CDH11, CDH12, CDH13, CDH15, CDH16, CDH17, CDH18, CDH19, CDH2, CDH20, CDH22, CDH23, CDH24, CDH26, CDH3, CDH4, CDH5, CDH6, CDH7, CDH8, CDH9, CDHR1, CDHR2, CDHR3, CDHR5, CDIPT, CDK14, CDK16, CDK5, CDK5R1, CDK5R2, CDON, CEACAM1, CEACAM20, CEACAM5, CEACAM6, CEACAM7, CEACAM8, CELSR1, CELSR2, CELSR3, CEMIP, CEMIP2, CERK, CFAP126, CFAP65, CFAP95, CFC1, CFL1, CFTR
12. CGAS, CHIC1, CHIC2, CHL1, CHP1, CHP2, CHRM1, CHRM2, CHRM3, CHRM4, CHRM5, CHRNA1, CHRNA10, CHRNA2, CHRNA3, CHRNA4, CHRNA5, CHRNA6, CHRNA7, CHRNA9, CHRNB1, CHRNB2, CHRNB3, CHRNB4, CHRND, CHRNE, CHRNG, CIB1, CIB2, CKAP4, CKB, CLASP2, CLCA1, CLCA2, CLCA4, CLCN1, CLCN2, CLCN3, CLCN5, CLCNKA, CLCNKB, CLDN1, CLDN10, CLDN11, CLDN12, CLDN14, CLDN15, CLDN16, CLDN17, CLDN18
13. CLDN19, CLDN2, CLDN20, CLDN22, CLDN23, CLDN24, CLDN25, CLDN3, CLDN34, CLDN4, CLDN5, CLDN6, CLDN7, CLDN8, CLDN9, CLDND1, CLEC10A, CLEC12A, CLEC12B, CLEC2A, CLEC2B, CLEC2D, CLEC4A, CLEC4C, CLEC4D, CLEC4E, CLEC4G, CLEC4M, CLEC5A, CLEC6A, CLEC7A, CLECL1P, CLIC1, CLIC3, CLIC4, CLIC5, CLIC6, CLIP3, CLMP, CLN3, CLRN1, CLRN2, CLSTN1, CLSTN2, CLSTN3, CLTRN, CMKLR1, CMKLR2, CMTM6, CNGA1
14. CNGA2, CNGA3, CNGA4, CNGB1, CNGB3, CNIH2, CNIH3, CNKSR3, CNNM1, CNNM2, CNNM3, CNNM4, CNR1, CNR2, CNST, CNTFR, CNTN1, CNTN2, CNTN3, CNTN4, CNTN5, CNTN6, CNTNAP3, CNTNAP4, COBL, COL13A1, COL23A1, COMT, COPB1, COQ8B, CORIN, CORO1C, CPAMD8, CPD, CPLX3, CPLX4, CPM, CPNE1, CPNE2, CPNE3, CPNE6, CPNE7, CPO, CPS1, CPTP, CR2, CRACR2A, CRB1, CRB2, CRB3
15. CRCP, CRHR1, CRHR2, CRIM1, CRIPTO, CRIPTO3, CRK, CRLF2, CRTAM, CSF1, CSF1R, CSF2RA, CSF3R, CSK, CSMD2, CSMD3, CSNK1D, CSPG4, CSPG5, CT83, CTLA4, CTNNA1, CTNNA2, CTNNAL1, CTNNB1, CTNND1, CTNS, CTSB, CTSG, CTSK, CTSL, CTTN, CUBN, CX3CL1, CX3CR1, CXADR, CXCL16, CXCR1, CXCR2, CXCR3, CXCR4, CXCR5, CXCR6, CYBA, CYBB, CYBRD1, CYLD, CYP2W1, CYS1, CYSLTR1
16. CYSLTR2, CYTH1, CYTH2, CYTH3, CYTH4, DAB2IP, DAG1, DAGLA, DAGLB, DBNL, DCHS1, DCST1, DCSTAMP, DCUN1D3, DDN, DDR1, DDR2, DDX3X, DEF6, DENND1A, DENND2B, DENND4C, DES, DGKB, DGKD, DGKH, DGKI, DGKK, DGKQ, DGKZ, DHH, DIAPH1, DIO1, DIO3, DIP2A, DIRAS1, DIRAS2, DIRAS3, DLG1, DLG2, DLG4, DLG5, DLGAP1, DLGAP2, DLGAP3, DLL1, DLL4, DMD, DMPK, DMTN
17. DNAJA3, DNAJB4, DNAJC5, DNAJC9, DNER, DNM1, DOC2B, DOCK4, DOCK5, DOCK8, DOK3, DOK7, DPEP1, DPP10, DPP4, DPP6, DRAM2, DRD1, DRD2, DRD3, DRD4, DRD5, DRP2, DSC1, DSC2, DSC3, DSCAM, DSCAML1, DSG1, DSG2, DSG3, DSG4, DSP, DST, DSTYK, DTNA, DTNB, DTNBP1, DUOX1, DUOX2, DUSP15, DVL1, DVL2, DYNAP, DYNC2H1, DYSF, DYTN, ECE1, ECRG4, ECSCR
18. EDA, EDNRA, EDNRB, EEF1A1, EFCAB7, EFNA1, EFNA2, EFNA3, EFNA4, EFNA5, EFNB1, EFNB2, EFR3A, EFR3B, EGFR, EHD1, EHD2, EHD3, EHD4, EIF4A1, ELAPOR1, ELAPOR2, ELMO1, EMB, EMCN, EMP2, ENG, ENO1, ENO2, ENOX1, ENOX2, ENPEP, ENPP1, ENPP3, ENPP4, ENPP6, ENPP7, ENTPD2, ENTPD3, ENTPD6, ENTPD8, ENTREP1, EPB41L2, EPB41L3, EPB41L5, EPB42, EPCAM, EPHA1, EPHA10, EPHA2
19. EPHA3, EPHA4, EPHA5, EPHA7, EPHA8, EPHB1, EPHB2, EPHB3, EPHB4, EPM2A, EPN1, EPOR, EPPK1, EPS15, EPS15L1, EPS8, ERAS, ERBB2, ERBB3, ERBB4, ERBIN, ERC1, EREG, ERMAP, ERRFI1, ERVFC1, ERVFRD-1, ERVK-10, ERVK-18, ERVK-19, ERVK-21, ERVK-24, ERVK-25, ERVK-5, ERVK-6, ERVK-7, ERVK-8, ERVK-9, ERVK13-1, ERVMER34-1, ERVPABLB-1, ERVS71-1, ERVW-1, ESAM, ESR1, ESYT1, ESYT2, ESYT3, EVC, EVC2
20. EWSR1, EXOC1, EXOC7, EXTL3, EZR, F11R, F2R, F2RL1, F2RL2, F2RL3, FAIM2, FAM107A, FAM120A, FAM168B, FAM171A1, FAM174B, FAM83F, FAP, FARP1, FAS, FASLG, FAT1, FAT2, FBXO45, FBXW7-AS1, FCAMR, FCAR, FCER1A, FCER1G, FCER2, FCGR1A, FCGR1BP, FCGR2A, FCGR2B, FCGR2C, FCGR3A, FCGR3B, FCGRT, FCHSD2, FCMR, FCN1, FCRL1, FCRL2, FCRL3, FCRL4, FCRL5, FCRL6, FER, FER1L5, FERMT1
21. FERMT2, FES, FEZ1, FFAR1, FFAR2, FFAR3, FFAR4, FGD2, FGD5, FGF13, FGFBP1, FGFR1, FGFR2, FGFR3, FGFR4, FGR, FIMP, FKRP, FLOT1, FLOT2, FLRT1, FLRT2, FLRT3, FLT1, FLT3LG, FLT4, FLVCR1, FLVCR2, FMN1, FMN2, FMNL1, FMNL3, FMR1, FNBP1, FNBP1L, FNDC5, FOLH1, FOLR1, FOLR2, FPR1, FPR2, FPR3, FRAS1, FREM2, FRMD6, FRMD8, FRMPD1, FRMPD2, FRRS1L, FSHR
22. FURIN, FXYD1, FXYD3, FXYD4, FXYD5, FXYD6, FXYD7, FYN, FZD1, FZD10, FZD2, FZD3, FZD4, FZD5, FZD6, FZD7, FZD8, FZD9, GAB2, GABBR1, GABBR2, GABRA1, GABRA2, GABRA3, GABRA4, GABRA5, GABRA6, GABRB1, GABRB2, GABRB3, GABRD, GABRE, GABRG1, GABRG2, GABRG3, GABRP, GABRQ, GABRR1, GABRR2, GABRR3, GAD2, GALR1, GALR2, GALR3, GAP43, GAPT, GAS1, GAS2L2, GBP1, GCGR
23. GCSAM, GDE1, GDF5, GDPD2, GEM, GFRA1, GFRA2, GFRA3, GFRA4, GFRAL, GGT1, GHR, GHRHR, GHSR, GIPR, GJA1, GJA10, GJA3, GJA4, GJA5, GJA8, GJA9, GJB1, GJB2, GJB3, GJB4, GJB5, GJB6, GJB7, GJC1, GJC2, GJC3, GJD2, GJD3, GJD4, GJE1, GLDN, GLIPR1L1, GLP1R, GLP2R, GLRA1, GLRA2, GLRA3, GLRB, GLUL, GML, GNA11, GNA12, GNA13, GNAI1
24. GNAI2, GNAI3, GNAL, GNAO1, GNAQ, GNAS, GNB2, GNG10, GNG11, GNG12, GNG13, GNG14, GNG2, GNG3, GNG4, GNG5, GNG5B, GNG7, GNG8, GNGT1, GNGT2, GNRHR, GNRHR2, GOLGA7B, GOLPH3, GOT2, GP2, GP6, GPBAR1, GPC1, GPC2, GPC3, GPC4, GPC5, GPC6, GPER1, GPHN, GPIHBP1, GPM6A, GPM6B, GPNMB, GPR101, GPR107, GPR119, GPR12, GPR132, GPR135, GPR139, GPR141, GPR142
25. GPR143, GPR146, GPR148, GPR149, GPR15, GPR150, GPR151, GPR152, GPR153, GPR156, GPR157, GPR158, GPR160, GPR161, GPR162, GPR17, GPR171, GPR173, GPR174, GPR176, GPR179, GPR18, GPR182, GPR183, GPR19, GPR20, GPR21, GPR22, GPR25, GPR26, GPR27, GPR3, GPR31, GPR32, GPR32P1, GPR33, GPR34, GPR35, GPR37, GPR37L1, GPR39, GPR4, GPR42, GPR45, GPR50, GPR52, GPR55, GPR6, GPR61, GPR62
26. GPR63, GPR65, GPR68, GPR75, GPR78, GPR82, GPR83, GPR84, GPR85, GPR87, GPR88, GPRC5A, GPRC5B, GPRC5C, GPRC5D, GPRC6A, GPRIN1, GPSM1, GPSM2, GRAMD1A, GRAMD1B, GRAMD1C, GRAMD2A, GRB7, GRIA1, GRIA2, GRIA3, GRIA4, GRID1, GRID2, GRID2IP, GRIK1, GRIK2, GRIK3, GRIK4, GRIK5, GRIN1, GRIN2A, GRIN2B, GRIN2C, GRIN2D, GRIN3A, GRIN3B, GRIP1, GRK2, GRK5, GRM1, GRM2, GRM3, GRM4
27. GRM5, GRM6, GRM7, GRM8, GRPR, GSDMA, GSDMB, GSDMC, GSDMD, GSDME, GSG1L, GSK3B, GUCA1B, GUCY2C, GYPA, GYPB, GYPC, HAS2, HAS3, HAVCR1, HAVCR2, HAX1, HBEGF, HCAR1, HCAR2, HCAR3, HCK, HCN1, HCN2, HCN3, HCN4, HCRTR1, HCRTR2, HEG1, HEPACAM, HEPH, HERVK, HFE, HHIP, HJV, HLA-A, HLA-B, HLA-C, HLA-DPA1, HLA-DPB1, HLA-DQA1, HLA-DQA2, HLA-DQB1, HLA-DQB2, HLA-DRA
28. HLA-DRB1, HLA-DRB3, HLA-DRB4, HLA-DRB5, HLA-E, HLA-F, HLA-G, HLA-H, HM13, HMGB1, HOMER2, HPN, HRAS, HRH1, HRH2, HRH3, HRH4, HSP90AA1, HSP90AB1, HSPA8, HTR1A, HTR1B, HTR1D, HTR1E, HTR1F, HTR2A, HTR2B, HTR2C, HTR3A, HTR3B, HTR3C, HTR3D, HTR3E, HTR4, HTR5A, HTR6, HTR7, HTRA1, HVCN1, HYAL2, HYAL3, HYCC1, HYCC2, ICAM4, ICOS, ICOSLG, IDE, IFIT5, IFITM1, IFITM10
29. IFITM2, IFITM3, IFITM5, IFNAR1, IFNAR2, IFNGR1, IFNGR2, IGDCC4, IGF1R, IGFLR1, IGHA1, IGHA2, IGHD, IGHD1-1, IGHE, IGHG1, IGHG2, IGHG3, IGHG4, IGHJ1, IGHM, IGHV1-18, IGHV1-2, IGHV1-24, IGHV1-3, IGHV1-38-4, IGHV1-45, IGHV1-46, IGHV1-58, IGHV1-69, IGHV1-69-2, IGHV1-69D, IGHV1-8, IGHV2-26, IGHV2-5, IGHV2-70, IGHV2-70D, IGHV3-11, IGHV3-13, IGHV3-15, IGHV3-16, IGHV3-20, IGHV3-21, IGHV3-23, IGHV3-30, IGHV3-30-3, IGHV3-30-5, IGHV3-33, IGHV3-35, IGHV3-38
30. IGHV3-38-3, IGHV3-43, IGHV3-43D, IGHV3-48, IGHV3-49, IGHV3-53, IGHV3-64, IGHV3-64D, IGHV3-66, IGHV3-7, IGHV3-72, IGHV3-73, IGHV3-74, IGHV3-9, IGHV4-28, IGHV4-30-2, IGHV4-30-4, IGHV4-31, IGHV4-34, IGHV4-38-2, IGHV4-39, IGHV4-4, IGHV4-59, IGHV4-61, IGHV5-10-1, IGHV5-51, IGHV6-1, IGHV7-4-1, IGHV7-81, IGHV8-51-1, IGKC, IGKJ1, IGKV1-12, IGKV1-13, IGKV1-16, IGKV1-17, IGKV1-27, IGKV1-33, IGKV1-37, IGKV1-39, IGKV1-5, IGKV1-6, IGKV1-8, IGKV1-9, IGKV1D-12, IGKV1D-13, IGKV1D-16, IGKV1D-17, IGKV1D-33, IGKV1D-37
31. IGKV1D-39, IGKV1D-42, IGKV1D-43, IGKV1D-8, IGKV2-24, IGKV2-28, IGKV2-29, IGKV2-30, IGKV2-40, IGKV2D-24, IGKV2D-26, IGKV2D-28, IGKV2D-29, IGKV2D-30, IGKV2D-40, IGKV3-11, IGKV3-15, IGKV3-20, IGKV3-7, IGKV3D-11, IGKV3D-15, IGKV3D-20, IGKV3D-7, IGKV4-1, IGKV5-2, IGKV6-21, IGKV6D-21, IGKV6D-41, IGLC1, IGLC2, IGLC3, IGLC6, IGLC7, IGLJ1, IGLV1-36, IGLV1-40, IGLV1-44, IGLV1-47, IGLV1-50, IGLV1-51, IGLV10-54, IGLV11-55, IGLV2-11, IGLV2-14, IGLV2-18, IGLV2-23, IGLV2-33, IGLV2-8, IGLV3-1, IGLV3-10
32. IGLV3-12, IGLV3-16, IGLV3-19, IGLV3-21, IGLV3-22, IGLV3-25, IGLV3-27, IGLV3-32, IGLV3-9, IGLV4-3, IGLV4-60, IGLV4-69, IGLV5-37, IGLV5-39, IGLV5-45, IGLV5-48, IGLV5-52, IGLV6-57, IGLV7-43, IGLV7-46, IGLV8-61, IGLV9-49, IGSF11, IGSF21, IGSF23, IGSF5, IGSF8, IGSF9, IGSF9B, IHH, IL10RA, IL13RA2, IL17RA, IL17RB, IL17RC, IL17RD, IL17RE, IL18RAP, IL1R1, IL1R2, IL1RAP, IL1RAPL1, IL1RL1, IL22RA1, IL23R, IL2RB, IL2RG, IL31RA, IL3RA, IL4R
33. IL6R, IL6ST, IL7R, IL9R, ILDR1, ILK, INPP4A, INPP5A, INPP5D, INPP5E, INPPL1, INSR, IPCEF1, IQCE, IQGAP1, IRGM, IRS4, ISLR2, ITCH, ITGA3, ITGA5, ITGA6, ITGA8, ITGAL, ITGAM, ITGAV, ITGB1, ITGB1BP1, ITGB2, ITGB3, ITGB4, ITGB5, ITGB6, ITGB7, ITGB8, ITLN1, ITM2B, ITM2C, ITPRIP, ITPRIPL1, ITSN1, IYD, IZUMO1, IZUMO1R, IZUMO3, JAG1, JAM2, JAM3, JAML, JOSD1
34. JPH1, JPH2, JPH3, JPH4, JUP, KANK1, KARS1, KCNA1, KCNA2, KCNA3, KCNA4, KCNA5, KCNA6, KCNAB1, KCNAB2, KCNB1, KCNB2, KCNC1, KCNC2, KCNC3, KCND1, KCND2, KCND3, KCNE1, KCNE2, KCNE3, KCNF1, KCNG1, KCNG2, KCNG3, KCNG4, KCNH1, KCNH2, KCNH3, KCNH6, KCNH7, KCNIP1, KCNIP2, KCNIP3, KCNIP4, KCNJ1, KCNJ10, KCNJ12, KCNJ13, KCNJ15, KCNJ16, KCNJ18, KCNJ2, KCNJ4, KCNK1
35. KCNK10, KCNK12, KCNK13, KCNK16, KCNK17, KCNK18, KCNK2, KCNK3, KCNK4, KCNK9, KCNMA1, KCNN3, KCNN4, KCNQ1, KCNQ2, KCNQ3, KCNQ4, KCNQ5, KCNS1, KCNS2, KCNS3, KCNT1, KCNT2, KCNU1, KCNV1, KCNV2, KCTD12, KCTD16, KCTD3, KCTD7, KCTD8, KDR, KEL, KIAA0319, KIAA0319L, KIR2DL1, KIR2DL2, KIR2DL3, KIR2DL4, KIR2DL5A, KIR2DL5B, KIR2DS1, KIR2DS2, KIR2DS3, KIR2DS4, KIR2DS5, KIR3DL1, KIR3DL2, KIR3DL3, KIR3DS1
36. KIRREL1, KIRREL2, KIRREL3, KISS1R, KIT, KITLG, KL, KLB, KLRC1, KLRC2, KLRD1, KLRF2, KLRG1, KLRK1, KMT2E, KRAS, KREMEN1, KRIT1, KRT1, KSR1, L1CAM, LAG3, LAIR1, LAMP1, LAMP2, LAMP5, LANCL1, LANCL2, LAPTM4B, LAT, LAT2, LAX1, LCK, LCP1, LCT, LDLR, LDLRAD3, LEPR, LGR4, LGR5, LGR6, LHCGR, LHFPL4, LHFPL5, LIFR, LILRA2, LILRA4, LILRA5, LILRB1, LILRB2
37. LILRB3, LILRB4, LIMA1, LIME1, LIMS1, LIMS2, LIN7A, LIN7B, LIN7C, LINGO1, LIPE, LIPH, LIPI, LITAF, LMBR1L, LMBRD1, LMBRD2, LNPEP, LPAR1, LPAR2, LPAR3, LPAR4, LPAR5, LPAR6, LPCAT1, LPCAT2, LPL, LPP, LPXN, LRBA, LRCH4, LRFN1, LRFN2, LRFN3, LRIG1, LRIG2, LRIG3, LRP1, LRP2, LRP4, LRP6, LRP8, LRRC15, LRRC26, LRRC32, LRRC38, LRRC4, LRRC4B, LRRC4C, LRRC52
38. LRRC55, LRRC8A, LRRC8B, LRRC8C, LRRC8D, LRRC8E, LRRK1, LRRTM1, LRRTM2, LRRTM3, LRRTM4, LSAMP, LSP1, LSR, LTB4R, LTB4R2, LTK, LY6D, LY6E, LY6G6C, LY6G6D, LY6G6F, LY6H, LY6K, LY6L, LY6S, LY9, LYN, LYNX1, LYPD1, LYPD2, LYPD3, LYPD4, LYPD5, LYPD6, LYPD6B, LYPD8, LYPLA1, LYSMD3, LYVE1, LZTS1, MACF1, MADD, MAEA, MAG, MAGED1, MAGEE1, MAGI1, MAGI2, MAGI3
39. MAGT1, MAL, MAL2, MAP3K12, MAP3K7, MAP4K2, MAP7, MAPKAP1, MAPT, MARCHF1, MARCHF2, MARCKS, MARCKSL1, MARCO, MARK1, MARK2, MARK3, MARVELD1, MARVELD2, MAS1, MAS1L, MAST1, MAST2, MBLAC2, MBP, MC1R, MC2R, MC3R, MC4R, MC5R, MCC, MCF2L, MCHR1, MCHR2, MCOLN1, MCOLN2, MCOLN3, MDGA1, MDGA2, MEGF10, MEGF11, MELK, MELTF, MEP1B, MERTK, MFAP3, MFAP3L, MFRP, MFSD10, MFSD13A
40. MFSD2A, MFSD2B, MFSD4B, MFSD5, MGAM, MGRN1, MIB1, MICA, MICALL1, MICALL2, MICB, MIEN1, MILR1, MINAR1, MINPP1, MIP, MLC1, MLIP, MLKL, MLNR, MME, MMP14, MMP16, MMP17, MMP24, MMP25, MOG, MOSMO, MPDZ, MPIG6B, MPL, MPP1, MPP3, MPP7, MPZ, MR1, MRAP, MRAP2, MRAS, MRC1, MREG, MRGPRD, MRGPRE, MRGPRF, MRGPRG, MRGPRX1, MRGPRX2, MRGPRX3, MRGPRX4, MS4A1
41. MSLN, MSN, MTCL1, MTM1, MTMR1, MTMR6, MTMR9, MTNR1A, MTNR1B, MTOR, MTUS1, MUC1, MUC13, MUC15, MUC16, MUC17, MUC20, MUC21, MUC4, MUCL3, MUSK, MXRA8, MYH10, MYH9, MYLIP, MYMK, MYMX, MYO10, MYO1C, MYO1G, MYO6, MYOF, MYOT, MYZAP, NAALAD2, NAALADL1, NAE1, NALCN, NALF1, NAPA, NCAM1, NCAM2, NCEH1, NCKAP1, NCKAP1L, NCMAP, NCR1, NCR2, NCR3, NCR3LG1
42. NCS1, NDRG1, NECAB2, NECAP1, NECAP2, NECTIN1, NECTIN2, NECTIN3, NECTIN4, NEDD4, NEDD9, NEGR1, NEO1, NETO1, NEU1, NEU3, NEU4, NEURL1, NF1, NF2, NFAM1, NFASC, NGFR, NHERF1, NHERF2, NHERF4, NHS, NINJ1, NINJ2, NIPA1, NIPA2, NIPAL4, NISCH, NKAIN1, NKAIN2, NKAIN3, NKAIN4, NKD1, NKD2, NKG7, NKTR, NLGN1, NLGN2, NLGN3, NLGN4X, NLGN4Y, NLRP10, NLRP6, NMBR, NMUR1

Category: Cell membrane (part 1 of 2)